The fungal UbiA prenyltransferase, ColA, and application for biosynthesis of THCCA
Microbial biosynthesis of rare cannabinoids. Chunsheng Yan, et al. J Ind Microbiol Biotechnol. 2025;52(NA). PMC12134893, F7

Discovery of the fungal UbiA prenyltransferase, ColA, and application for biosynthesis of THCCA. (a) The fungal biosynthetic gene cluster containing ColA, and metabolic analysis of heterologous expression of col gene cluster in A. nidulans. (ATR domains: adenylation-thiolation-reductase). The control trace is the metabolic analysis of the A. nidulans expressing empty vectors. From the metabolic analysis of A. nidulans expressing genes colABC, the transformation produced compounds with equivalent MWT to colletorin D, colletorin B and ilicicolin B. (b) The proposed biosynthetic pathway of the colletorin products; (c) Metabolic analysis of heterologous expression of ColA with Ma_OvaABC and THCAS in yIO02. Two new metabolites with MWT 304 and 302 are produced, which were NMR verified to be CBGCA and ∆9–THCCA, respectively. A third metabolite with MWT of 302 is proposed to be CBGOA

Text mining of the figure suggests these Homo sapiens genes: SALL2, ATR, ANTXR1, MMAB, SERPINA2, MSX2, DECR1, LINC01672
